Cancer Metabolism and Ischemia-Reperfusion Injury: Two Sides of the Same Coin
Cancer Metabolism and Ischemia-Reperfusion Injury: Two Sides of the Same Coin. Denise V. Nemeth, et al. J Clin Med. 2022 Sep;11(17):5096. PMC9457267, F3

Comparison of metabolic pathway of glucose in normal cell vs. cancer cell.
